Data on one enzyme class from the literature (BRENDA) (part 13 of 17)
Reaction: Hydrolysis of four peptide bonds in the viral precursor polyprotein, commonly with Asp or Glu in the P6 position, Cys or Thr in P1 and Ser or Ala in P1'
Variants in Hepacivirus C: R155T (decreased sensitivity to telaprevir and replication capacity in replicon cells. Remains fully sensitive to IFN-alpha) [Zhou 2007]; A156T (NS3-protease inhibitor resistant mutation) [Cubero 2008]; S1165A (mutant lacking serine protease activity does not cleave Cardif (adaptor protein of retinoic acid-inducible gene I or melanoma differentiation-associated gene-5)) [Dansako 2009]; W1528A (mutant lacking RNA helicase activity cleaves Cardif (adaptor protein of retinoic acid-inducible gene I or melanoma differentiation-associated gene-5)) [Dansako 2009]; A156T (the mutant shows about 45% activity and is more resistant to the treatment with protease inhibitor BILN-2061 compared to the wild type enzyme) [Salloum 2010]; R155K (the mutant shows about 80% activity and is more resistant to the treatment with protease inhibitor BILN-2061 compared to the wild type enzyme, the variant is associated with a relatively high replication level and with a substantial loss of cross-recognition by specific CD8 T cells targeting the epitope HAVGIFRAAV1175-1184) [Salloum 2010]; R155Q (the mutant shows about 40% activity and is more resistant to the treatment with protease inhibitor BILN-2061 compared to the wild type enzyme) [Salloum 2010]; S139A (less active than wild-type enzyme) [Wang 2010]; T54A (the mutation is associated with low to medium levels of resistance to the HCV NS3-4A serine protease inhibitor telaprevir (VX-950)) [Peres-da-Silva 2010]; T54S (the mutation is associated with low to medium levels of resistance to the HCV NS3-4A serine protease inhibitor telaprevir (VX-950)) [Peres-da-Silva 2010]; V36A (the mutation is associated with low to medium levels of resistance to the HCV NS3-4A serine protease inhibitor telaprevir (VX-950)) [Peres-da-Silva 2010]; V36G (the mutation is associated with low to medium levels of resistance to the HCV NS3-4A serine protease inhibitor telaprevir (VX-950)) [Peres-da-Silva 2010]; V36L (the mutation is associated with low to medium levels of resistance to the HCV NS3-4A serine protease inhibitor telaprevir (VX-950)) [Peres-da-Silva 2010]; V36M (the mutation is associated with low to medium levels of resistance to the HCV NS3-4A serine protease inhibitor telaprevir (VX-950)) [Peres-da-Silva 2010]; M485A/V524A/Q526A (mutant with reduced catalytic efficiency compared to the wild type enzyme) [Thibeault 2009]; S139A (active site mutant) [Liu 2011]; S139A (this NS3/4A construct contains the inactivating mutation S139A, which is designed to further enhance protein stability by minimizing autoproteolysis during the crystallization process) [Romano 2011]
Variants in Hepacivirus C: A156F (rarely observed mutant, confers higher-level resistance to inhibitor telaprevir. Variant remains fully sensitive to alpha interferon, ribavirin, and HCV NS5B nucleoside and nonnucleoside polymerase inhibitors) [Jiang 2013]; A156N (rarely observed mutant, confers higher-level resistance to inhibitor telaprevir. Variant remains fully sensitive to alpha interferon, ribavirin, and HCV NS5B nucleoside and nonnucleoside polymerase inhibitors) [Jiang 2013]; A156S (frequently observed mutant with lower-level resistance to inhibitor telaprevir. Variant remains fully sensitive to alpha interferon, ribavirin, and HCV NS5B nucleoside and nonnucleoside polymerase inhibitors) [Jiang 2013]; A156T (frequently observed mutant with higher-level resistance to inhibitor telaprevir. Variant remains fully sensitive to alpha interferon, ribavirin, and HCV NS5B nucleoside and nonnucleoside polymerase inhibitors) [Jiang 2013]; A156V (rarely observed mutant, confers higher-level resistance to inhibitor telaprevir. Variant remains fully sensitive to alpha interferon, ribavirin, and HCV NS5B nucleoside and nonnucleoside polymerase inhibitors) [Jiang 2013]; I132V (rarely observed mutant, does not confer resistance to inhibitor telaprevir. Variant remains fully sensitive to alpha interferon, ribavirin, and HCV NS5B nucleoside and nonnucleoside polymerase inhibitors) [Jiang 2013]; R155G (rarely observed mutant, confers lower-level resistance to inhibitor telaprevir. Variant remains fully sensitive to alpha interferon, ribavirin, and HCV NS5B nucleoside and nonnucleoside polymerase inhibitors) [Jiang 2013]; R155I (rarely observed mutant, confers lower-level resistance to inhibitor telaprevir. Variant remains fully sensitive to alpha interferon, ribavirin, and HCV NS5B nucleoside and nonnucleoside polymerase inhibitors) [Jiang 2013]; R155K (frequently observed mutant with lower-level resistance to inhibitor telaprevir. Variant remains fully sensitive to alpha interferon, ribavirin, and HCV NS5B nucleoside and nonnucleoside polymerase inhibitors) [Jiang 2013]; R155M (rarely observed mutant, confers lower-level resistance to inhibitor telaprevir. Variant remains fully sensitive to alpha interferon, ribavirin, and HCV NS5B nucleoside and nonnucleoside polymerase inhibitors) [Jiang 2013]; R155S (rarely observed mutant, confers lower-level resistance to inhibitor telaprevir. Variant remains fully sensitive to alpha interferon, ribavirin, and HCV NS5B nucleoside and nonnucleoside polymerase inhibitors) [Jiang 2013]
Variants in Hepacivirus C: R155T (frequently observed mutant with lower-level resistance to inhibitor telaprevir. Variant remains fully sensitive to alpha interferon, ribavirin, and HCV NS5B nucleoside and nonnucleoside polymerase inhibitors) [Jiang 2013]; R155T/D168N (rarely observed mutant, confers lower-level resistance to inhibitor telaprevir. Variant remains fully sensitive to alpha interferon, ribavirin, and HCV NS5B nucleoside and nonnucleoside polymerase inhibitors) [Jiang 2013]; T54A (frequently observed mutant with lower-level resistance to inhibitor telaprevir. Variant remains fully sensitive to alpha interferon, ribavirin, and HCV NS5B nucleoside and nonnucleoside polymerase inhibitors) [Jiang 2013]; T54A/A156S (rarely observed mutant, confers higher-level resistance to inhibitor telaprevir. Variant remains fully sensitive to alpha interferon, ribavirin, and HCV NS5B nucleoside and nonnucleoside polymerase inhibitors) [Jiang 2013]; T54S (frequently observed mutant with lower-level resistance to inhibitor telaprevir. Variant remains fully sensitive to alpha interferon, ribavirin, and HCV NS5B nucleoside and nonnucleoside polymerase inhibitors) [Jiang 2013]; T54S/A156S (rarely observed mutant, confers higher-level resistance to inhibitor telaprevir. Variant remains fully sensitive to alpha interferon, ribavirin, and HCV NS5B nucleoside and nonnucleoside polymerase inhibitors) [Jiang 2013]; T54S/A156T (rarely observed mutant, confers higher-level resistance to inhibitor telaprevir. Variant remains fully sensitive to alpha interferon, ribavirin, and HCV NS5B nucleoside and nonnucleoside polymerase inhibitors) [Jiang 2013]; T54S/R155K (rarely observed mutant, confers lower-level resistance to inhibitor telaprevir. Variant remains fully sensitive to alpha interferon, ribavirin, and HCV NS5B nucleoside and nonnucleoside polymerase inhibitors) [Jiang 2013]; V361L (rarely observed mutant, does not confer resistance to inhibitor telaprevir. Variant remains fully sensitive to alpha interferon, ribavirin, and HCV NS5B nucleoside and nonnucleoside polymerase inhibitors) [Jiang 2013]; V36A (frequently observed mutant with lower-level resistance to inhibitor telaprevir. Variant remains fully sensitive to alpha interferon, ribavirin, and HCV NS5B nucleoside and nonnucleoside polymerase inhibitors) [Jiang 2013]; V36A/A156T (rarely observed mutant, confers higher-level resistance to inhibitor telaprevir. Variant remains fully sensitive to alpha interferon, ribavirin, and HCV NS5B nucleoside and nonnucleoside polymerase inhibitors) [Jiang 2013]
Variants in Hepacivirus C: V36A/R155K (rarely observed mutant, confers higher-level resistance to inhibitor telaprevir. Variant remains fully sensitive to alpha interferon, ribavirin, and HCV NS5B nucleoside and nonnucleoside polymerase inhibitors) [Jiang 2013]; V36A/R155T (rarely observed mutant, confers higher-level resistance to inhibitor telaprevir. Variant remains fully sensitive to alpha interferon, ribavirin, and HCV NS5B nucleoside and nonnucleoside polymerase inhibitors) [Jiang 2013]; V36A/T54A (rarely observed mutant, confers lower-level resistance to inhibitor telaprevir. Variant remains fully sensitive to alpha interferon, ribavirin, and HCV NS5B nucleoside and nonnucleoside polymerase inhibitors) [Jiang 2013]; V36C (rarely observed mutant, confers lower-level resistance to inhibitor telaprevir. Variant remains fully sensitive to alpha interferon, ribavirin, and HCV NS5B nucleoside and nonnucleoside polymerase inhibitors) [Jiang 2013]; V36G (rarely observed mutant, confers lower-level resistance to inhibitor telaprevir. Variant remains fully sensitive to alpha interferon, ribavirin, and HCV NS5B nucleoside and nonnucleoside polymerase inhibitors) [Jiang 2013]; V36I (rarely observed mutant, does not confer resistance to inhibitor telaprevir. Variant remains fully sensitive to alpha interferon, ribavirin, and HCV NS5B nucleoside and nonnucleoside polymerase inhibitors) [Jiang 2013]; V36L/R155K (rarely observed mutant, confers lower-level resistance to inhibitor telaprevir. Variant remains fully sensitive to alpha interferon, ribavirin, and HCV NS5B nucleoside and nonnucleoside polymerase inhibitors) [Jiang 2013]; V36M (frequently observed mutant with lower-level resistance to inhibitor telaprevir. Variant remains fully sensitive to alpha interferon, ribavirin, and HCV NS5B nucleoside and nonnucleoside polymerase inhibitors) [Jiang 2013]; V36M/A156T (rarely observed mutant, confers higher-level resistance to inhibitor telaprevir. Variant remains fully sensitive to alpha interferon, ribavirin, and HCV NS5B nucleoside and nonnucleoside polymerase inhibitors) [Jiang 2013]; V36M/R155K (frequently observed mutant with higher-level resistance to inhibitor telaprevir. Variant remains fully sensitive to alpha interferon, ribavirin, and HCV NS5B nucleoside and nonnucleoside polymerase inhibitors) [Jiang 2013]; V36M/R155T (rarely observed mutant, confers higher-level resistance to inhibitor telaprevir. Variant remains fully sensitive to alpha interferon, ribavirin, and HCV NS5B nucleoside and nonnucleoside polymerase inhibitors) [Jiang 2013]
Variants in Hepacivirus C: V36M/T54S/R155K (rarely observed mutant, confers higher-level resistance to inhibitor telaprevir. Variant remains fully sensitive to alpha interferon, ribavirin, and HCV NS5B nucleoside and nonnucleoside polymerase inhibitors) [Jiang 2013]; S139A inactive [Abian 2013]; generation of mutated non-structural proteins 3 (NS3) [Khanizadeh 2016]; R155K (drug-resistant mutant enzyme variant) [Belfrage 2016]
Subunits in Hepacivirus C: monomer (1 * 20000, NS3 proteinase residues 1-189) [Love 1996]; monomer (1 * 18867, NS3 protease domain residues from 1029-1206, mass spectrometry) [Sardana 1999]; monomer (1 * 23600, SDS-PAGE, 1 * 20100, calculation from cDNA sequence) [Steink¦hler 1996]; x * 70000, SDS-PAGE [Poliakov 2002]; homodimer (crystallography, one NS3 protease domain molecule and one molecule of the NS4A cofactor) [Zhou 2008]; heterodimer [Venkatraman 2007]
Molecular weight in Hepacivirus C: 20000 Da (1 * 20000, NS3 proteinase residues 1-189) [Love 1996]; 18867 Da (1 * 18867, NS3 protease domain residues from 1029-1206, mass spectrometry) [Sardana 1999]; 19540 Da (truncated form of the protease, lacking the N-terminal Met-Ala, mass spectrometry) [Bianchi 1999]; 18810 Da (electrospray mass spectrometry) [Steinkuhler 1996]; 20100 Da (1 * 23600, SDS-PAGE, 1 * 20100, calculation from cDNA sequence) [Steink¦hler 1996]; 22800 Da (gel filtration) [Steink¦hler 1996]; 23600 Da (1 * 23600, SDS-PAGE, 1 * 20100, calculation from cDNA sequence) [Steink¦hler 1996]; 70000 Da (x * 70000, SDS-PAGE) [Poliakov 2002]; 19000 Da (NS3 fragment after autocleavage, Western blotting) [Tedbury 2007]; 35000 Da (full length protein, Western blotting) [Tedbury 2007]; 21080 Da (mass spectroscopy) [Liu 2011]
pH optimum in Hepacivirus C: 7.5 (protease NS4A(21-32)-GSGS-NS3(3-181)) [Taremi 1998]; 8.5 [Wilkinson 1997]; 8-8.5 [Steinkuhler 1996]; 7.5 [Mori 1996]; 7.6 [DæSouza 1995]; 6.5 (assay at) [Liu 2011]; 7.4 (assay at) [Geitmann 2011]
Temperature optimum in Hepacivirus C: 37 °C [Mori 1996]; 30 °C (assay at) [Liu 2011, Geitmann 2011]; 37 °C (assay at) [Wei 2018]
pH stability in Hepacivirus C: 7.5 (22°C, 3 h, 10% loss of activity) [Steinkuhler 1996]; 8.5 (22°C, 3 h, 25% loss of activity) [Steinkuhler 1996]; 6-9 [Mori 1996]
Thermal stability in Hepacivirus C: 15 °C (half-life 60 min) [Steinkuhler 1996]; 23 °C (half-life 30 min) [Steinkuhler 1996]; 30 °C (half-life 10 min) [Steinkuhler 1996]
Stability in Hepacivirus C: a short His-tag has no effect on protease activity [Thibeault 2009]
Storage in Hepacivirus C: -80°C, 25 mM phosphate buffer, pH 7.5, 10% glycerol, 5 mM DTT [Sardana 1999]; -80°C [Taremi 1998, Konstantinidis 2007, Zhou 2007]
Crystal structure in Hepacivirus C: crystal structure of a recombinant truncated HCV NS3 protease domain complexed with a synthetic peptide encompassing the essential NS3-binding region of NS4A at 2.5 A resolution [Kim 1996]; structure NS3 protease domain complexed with a synthetic NS4A cofactor peptide [G¦nther 1997]; crystal structure of protease-inhibitor complex [Liu 2004]; sitting drop vapour diffusion method, crystal structure of the protease domain with a chymotrypsin-like fold, complexed with NS4 cofactor and with two potent, reversible covalent inhibitors spanning the P1-P4 residues,tert-butyloxacrybonyl-L-Glu-L-Leu-L-(difluoro)aminobutyric acid and benzyloxycarbonyl-L-Ile-L-Leu-L-(difluoro)aminobutyric acid [Di Marco 2000]; in complex with inhibitor tert-butyl (1-cyclohexyl-2-[(3R)-3-[(1-[[(2-[[(1S)-2-(dimethylamino)-2-oxo-1-phenylethyl]amino]-2-oxoethyl)amino](oxo)acetyl]pentyl)carbamoyl]-2-azabicyclo[2.2.1]hept-2-yl]-2-oxoethyl)carbamate [Venkatraman 2006]; modeling of enzyme active site with inhibitor N-[(2S)-2-(acetylamino)-2-cyclohexylacetyl]-L-valyl-(4R)-N-[(1S,2R)-1-carboxy-2-ethenylcyclopropyl]-4-[(2-phenylquinolin-4-yl)oxy]-L-prolinamide [Llinas-Brunet 2004]; in complex with inhibitor 3-cyclohexyl-2,5-dioxo-12-oxa-1,4-diazatricyclo(11.5.3.016,20)-henicosa-13(21),14,16(20)-triene-18-carboxylic acid ((((1-(dimethylcarbamoylphenylmethyl)carbamoyl)methyl)aminooxalyl)butyl)-amide [Chen 2006a]; NS3-4A is made of two domains both composed of a beta-barrel and two short alpha-helices with the catalytic triad located in a crevice formed at the interface between the two domains. NS3-4A protease in complex with inhibitors [De Francesco 2007]; mutant V36M in a complex with NS4A cofactor peptide, at 2.4 A resolution [Zhou 2008]; shallow featureless active site, highly solvent exposed [Venkatraman 2007]; genotype 1a HCV protease domain with R155K mutation, in a complex with an NS4A co-factor peptide, at 2.5 A resolution. Crystals belong to space group R32 with unit cell dimensions of a=225.31 A, b=225.31 A, c=75.66 A, alpha=90°, beta=90°, and gamma=120° [Zhou 2007]; NS3/4A crystal structures of both host cell cleavage sites are determined and compared to the crystal structures of viral substrates. Two distinct protease conformations are observed and correlate with substrate specificity: 3-4A, 4A4B, 5A5B, and MAVS, which are processed more efficiently by the protease, form extensive electrostatic networks when in complex with the protease, and TRIF and 4B5A, which contain polyproline motifs in their full-length sequences, do not form electrostatic networks in their crystal complexes [Romano 2011]
Crystal structure in Hepacivirus C: in complex with inhibitor (4R,6S,7Z,15S,17S)-17-[((8-chloro-7-methoxy-2-[4-(propan-2-yl)-1,3-thiazol-2-yl]quinolin-4-yl)oxy)methyl]-13-methyl-N-[(1-methylcyclopropyl)sulfonyl]-2,14-dioxo-1,3,13-triazatricyclo[13.2.0.0-4,6-]heptadec-7-ene-4-carboxamide, to 2.84 A resolution. Structure shows that the canonical hydrogen bonds between the amide moieties of the inhibitor and the NS3 protease main chain from which amino acids R155 and A157 are involved in hydrogen bond donor/acceptor interactions are maintained [Parsy 2014]; 3D structural model threaded through a template crystal structure of HCV-1b NS3 protease. The model protease has rigid structural features. Local dynamics and 4D analysis of the interactions between the catalytic triad residues His57, Asp81, and Ser139 indicate conformational instability of the catalytic site in HCV-4a NS3 protease [Rimmert 2014]; molecular dynamics simulations using inhibitors boceprevir, telaprevir, danoprevir, and BI201335. The key residues involved in inhibitor binding are residues 41-43, 57, 81, 136-139, 155-159, and 168 in the NS3 domain. The van der Waals interactions yield the main driving force for inhibitor binding at the protease active site for the cleavage reaction. In addition, the highest number of hydrogen bonds is formed at the reactive P1 site of the four studied inhibitors.The P3 site is most likely to be recognized by the A157 backbone. The relative binding affinities predicted for the four inhibitors are in a somewhat similar trend to their experimentally derived biological activities [Meeprasert 2014]; in complex with inhibitor N-(tert-butylcarbamoyl)-3-methyl-L-valyl-(4R)-N-[(1R,2S)-1-carboxy-2-ethenylcyclopropyl]-4-[(7-methoxy-2-phenylquinolin-4-yl)oxy]-L-prolinamide. The compound is bound to the active site of HCV protease through an anti-parallel beta-sheet between the inhibitor backbone and the E2-strand of the protease [LaPlante 2014]
Cloning in Hepacivirus C: residues 1027-1207 of the NS3 protein, expressed in Escherichia coli [Kim 1996, Sardana 1999]; residues 1-189 expressed in Escherichia coli as a soluble protein [Love 1996]; expressed in Escherichia coli [Bianchi 1999, Mori 1996, DæSouza 1995, Lin 2009]; expressed in Saccharomyces cerevisiae [Markland 1997]; Baculovirus expression system in Sf9 cells [Steink¦hler 1996]; expression in yeast [Mak 2001]; expression in Escherichia coli [Poliakov 2002]; minimal precursor (residues 9041206 of the hepatitis C virus polyprotein, corresponding to the C-terminal cytoplasmic domain of NS2 and the entire protease domain of NS3) introduced into vector pET23a and expressed as an insoluble protein in Escherichia coli strain BL21 (DE3) pLysS [Tedbury 2007]; recombinant plasmid pMANS34NSH containing MBP-NS3-SP expressed in Escherichia coli JM109 cells. PCI-neo-NS3/4A-SEAP chimeric plasmid expressed in Cos-7 cells [Zuo 2007]; recombinant single-chain NS3-4A protein containing an N-terminal hexahistidine tag expressed in Escherichia coli BL21(DE3) cells [Konstantinidis 2007]; wild-type or mutants V36M, V36L, A156T expressed in Escherichia coli BL21(DE3) [Zhou 2008]; expressed in Huh-7 cells [Baeck 2007, Wang 2010, Martin 2011]; NS3-4A wild-type and mutants expressed in Huh7 cells. HEK-293 cells transiently transfected with NS3 construct followed by Sendai virus infection [Johnson 2007]; wild-type or mutants R155K, R155T, R155S, and R155I expressed from the corresponding pBEV10/HCV-3201/NS3181-His6 plasmids in BL21/DE3 Escherichia coli cells. Mutant R155K, fused to a T7 tag at the N terminus and a His6 tag at the C terminus, expressed from pBEV10/HCV-H/NS3181-His6 containing the R155K variation in Escherichia coli BL21 (DE3) cells [Zhou 2007]; NS3 and NS34A fragments removed from HRTRIPDU3-NS3 and HRTRIPDU3(CMV)-NS3/4A, respectively, inserted into pcDNA3.1/Hygro(2)T7 [Breiman 2006]; Escherichia coli JM109 cells containig plasmid pcI.HCVcro that includes the NS5A/NS5B cleavage site transformed with plasmid pHCVNS32-181/421-34 protease. Expression in Escherichia coli XL-1 Blue cells [Franco 2008]; Escherichia coli JM109 cells containing plasmid pcI.HCVcro that includes the NS5A/NS5B cleavage site transformed with plasmid pHCVNS32-181/421-34 protease. Expression in Escherichia coli XL-1 Blue cells [Franco 2008]; expressed in Escherichia coli cells [Liverton 2010]; expressed in Escherichia coli BL21(DE3) and in Rosetta (DE3) cells [Massariol 2010]; expressed in Escherichia coli BL21(DE3) cells [Thibeault 2009]
Cloning in Hepacivirus C: expresssed in Escherichia coli [Romano 2011]; recombinant expression of wild-type active NS3 and NS3 mutants in LX-2 cells, real-time PCR expression analysis. Protease competent NS3 has a significant fibrogenic impact in LX-2 cells when compared to protease defective NS3 or GFP control plasmids. The expression of miR-122 is downregulated in both versions of the cells transfected with NS3 plasmids irrespective of protease function, impact of protease competent NS3 and protease defective TNS3 on TGF-beta production from LX-2 cells, overview [Khanizadeh 2016]; RNA sequence determination [Naeem 2017]; HCV NS3 sequence comparisons and phylogenetic analysis [Dietz 2015]
Purification in Hepacivirus C: recombinant single-chain protease [Dimasi 1998, Taremi 1998]; minimal precursor (residues 9041206 of the hepatitis C virus polyprotein) purified from insoluble inclusion bodies by solubilization in 6 M guanidine hydrochloride and metal chelate resin affinity chromatography [Tedbury 2007]; single-chain NS3-4A protein purified by gel filtration and on Ni2+-NTA fast flow column, more than 85% pure [Konstantinidis 2007]; mutant V36M purified by Ni-resin and gel filtraton [Zhou 2008]; wild-type or mutants R155K, R155T, R155S, and R155I purified on affinity resin and by gel filtration. Purity over 90% (wild type and R155K) or around 80% (R155T and R155S) [Zhou 2007]; nickel affinity resin column chromatography and poly-uridine affinity resin column chromatography [Massariol 2010]; HiTrap heparin column chromatography, HiTrap SP-HP column chromatography, and Superdex 75 gel filtration [Thibeault 2009]

Enzyme: EC 3.4.21.98: hepacivirin.

References:
[Kim 1996] Kim, J.L.; Morgenstern, K.A.; Lin, C.; Fox, T.; Dwyer, M.D.; Landro, J.A.; Chambers, S.P.; Markland, W.; Lepre, C.A.; OµMalley, E.T.; Harbeson, S.L.; Rice, C.M.; Murcko, M.A.; Caron, P.R.; Thomson, J.A. Crystal structure of the hepatitis C virus NS3 protease domain complexed with a synthetic NS4A cofactor peptide [published erratum appears in Cell 1997 Apr 4;89(1):159 (1996), Cell, 87, 343-355.
[Love 1996] Love, R.A.; Parge, H.E.; Wickersham, J.A.; Hostomsky, Z.; Habuka, N.; Moomaw, E.W.; Adachi, T.; Hostomska, Z. The crystal structure of hepatitis C virus NS3 proteinase reveals a trypsin-like fold and a structural zinc binding site (1996), Cell, 87, 331-342.
[Sardana 1999] Sardana, V.V.; Blue, J.T.; Zugay-Murphy, J.; Sardana, M.K.; Kuo, L.C. An uniquely purified HCV NS3 protease and NS4A(21-34) peptide form a highly active serine protease complex in peptide hydrolysis (1999), Protein Expr. Purif., 16, 440-447.
[Bianchi 1999] Bianchi, E.; Orru, S.; Dal Piaz F.; Ingenito, R.; Casbarra, A.; Biasiol, G.; Koch, U.; Pucci, P.; Pessi, A. Conformational changes in human hepatitis C virus NS3 protease upon binding of product-based inhibitors (1999), Biochemistry, 38, 13844-13852.
[Dimasi 1998] Dimasi, N.; Pasquo, A.; Martin, F.; di Marco, S.; Steinkuhler, C.; Cortese, R.; Sollazzo, M. Engineering, characterization and phage display of hepatitis C virus NS3 protease and NS4A cofactor peptide as a single-chain protein (1998), Protein Eng., 11, 1257-1265.
[Taremi 1998] Taremi, S.S.; Beyer, B.; Maher, M.; Yao, N.; Prosise, W.; Weber, P.C.; Malcolm, B.A. Construction, expression, and characterization of a novel fully activated recombinant single-chain hepatitis C virus protease (1998), Protein Sci., 7, 2143-2149.
[G¦nther 1997] G¦nther, R.; Schmidt, W.E. [Clarifying the crystal structure of hepatitis C virus NS3/NS4A protease complex--basics for the development of specific HCV protease inhibitors? (1997), Z. Gastroenterol., 35, 1119-1121.
[Markland 1997] Markland, W.; Petrillo, R.A.; Fitzgibbon, M.; Fox, T.; McCarrick, R.; McQuaid, T.; Fulghum, J.R.; Chen, W.; Fleming, M.A.; Thomson, J.A.; Chambers, S.P. Purification and characterization of the NS3 serine protease domain of hepatitis C virus expressed in Saccharomyces cerevisiae (1997), J. Gen. Virol., 78, 39-43.
[Wilkinson 1997] Wilkinson, T.C.I.; Bunyard, P.R.; Quirk, K; Wilkinson, C.S. Characterisation of an HCV NS3/NS4A proteinase fusion protein expressed in E.coli using synthetic peptide substrates (1997), Biochem. Soc. Trans., 25, S624.
[Steinkuhler 1996] Steinkuhler, C.; Urbani, A.; Tomei, L.; Biasiol., G.; Sardana, M.; Bianchi, E.; Pessi, A.; de Francesco, R. Activity of purified hepatitis C virus protease NS3 on peptide substrates (1996), J. Virol., 70, 6694-6700.
[Steink¦hler 1996] Steink¦hler, C.; Tomei, L.; de Francesco, R. In vitro activity of hepatitis C virus protease NS3 purified from recombinant Baculovirus-infected Sf9 cells (1996), J. Biol. Chem., 271, 6367-6373.
[Mori 1996] Mori, A.; Yamada, K.; Kimura, J.; Koide, J.; Yuasa, S.; Yamada, E.; Miyamura, T. Enzymatic characterization of purified NS3 serine proteinase of hepatitis C virus expressed in Escherichia coli (1996), FEBS Lett., 378, 37-42.
[DæSouza 1995] DæSouza, E.D.A.; Grace, K.; Sangar, D.V.; Rowlands, D.J.; Clarke, B.E. In vitro cleavage of hepatitis C virus polyprotein substrates by purified recombinant NS3 protease (1995), J. Gen. Virol., 76, 1729-1736.
[Liu 2004] Liu, Y.; Stoll, V.S.; Richardson, P.L.; Saldivar, A.; Klaus, J.L.; Molla, A.; Kohlbrenner, W.; Kati, W.M. Hepatitis C NS3 protease inhibition by peptidyl-alpha-ketoamide inhibitors: kinetic mechanism and structure (2004), Arch. Biochem. Biophys., 421, 207-216.
[Mak 2001] Mak, P.; Palant, O.; Labonte, P.; Plotch, S. Reconstitution of hepatitis C virus protease activities in yeast (2001), FEBS Lett., 503, 13-18.
[Di Marco 2000] Di Marco, S.; Rizzi, M.; Volpari, C.; Walsh, M.A.; Narjes, F.; Colarusso, S.; De Francesco, R.; Matassa, V.G.; Sollazzo, M. Inhibition of the hepatitis C virus NS3/4A protease. The crystal structures of two protease-inhibitor complexes (2000), J. Biol. Chem., 275, 7152-7157.
[Poliakov 2002] Poliakov, A.; Hubatsch, I.; Shuman, C.F.; Stenberg, G.; Danielson, U.H. Expression and purification of recombinant full-length NS3 protease-helicase from a new variant of hepatitis C virus (2002), Protein Expr. Purif., 25, 363-371.
[Venkatraman 2006] Venkatraman, S.; Njoroge, F.G.; Wu, W.; Girijavallabhan, V.; Prongay, A.J.; Butkiewicz, N.; Pichardo, J. Novel inhibitors of hepatitis C NS3-NS4A serine protease derived from 2-aza-bicyclo[2.2.1]heptane-3-carboxylic acid (2006), Bioorg. Med. Chem. Lett., 16, 1628-1632.
[Llinas-Brunet 2004] Llinas-Brunet, M.; Bailey, M.D.; Ghiro, E.; Gorys, V.; Halmos, T.; Poirier, M.; Rancourt, J.; Goudreau, N. A systematic approach to the optimization of substrate-based inhibitors of the hepatitis C virus NS3 protease: discovery of potent and specific tripeptide inhibitors (2004), J. Med. Chem., 47, 6584-6594.
[Chen 2006a] Chen, K.X.; Njoroge, F.G.; Pichardo, J.; Prongay, A.; Butkiewicz, N.; Yao, N.; Madison, V.; Girijavallabhan, V. Potent 7-hydroxy-1,2,3,4-tetrahydroisoquinoline-3-carboxylic acid-based macrocyclic inhibitors of hepatitis C virus NS3 protease (2006), J. Med. Chem., 49, 567-574.
[Tedbury 2007] Tedbury, P.R.; Harris, M. Characterisation of the role of zinc in the hepatitis C virus NS2/3 auto-cleavage and NS3 protease activities (2007), J. Mol. Biol., 366, 1652-1660.
[Zuo 2007] Zuo, G.; Li, Z.; Chen, L.; Xu, X. Activity of compounds from Chinese herbal medicine Rhodiola kirilowii (Regel) Maxim against HCV NS3 serine protease (2007), Antiviral Res., 76, 86-92.
[De Francesco 2007] De Francesco, R.; Carfi, A. Advances in the development of new therapeutic agents targeting the NS3-4A serine protease or the NS5B RNA-dependent RNA polymerase of the hepatitis C virus (2007), Adv. Drug Deliv. Rev., 59, 1242-1262.
[Konstantinidis 2007] Konstantinidis, A.K.; Richardson, P.L.; Kurtz, K.A.; Tripathi, R.; Chen, C.M.; Huang, P.; Randolph, J.; Towne, D.; Donnelly, J.; Warrior, U.; Middleton, T.; Kati, W.M. Longer wavelength fluorescence resonance energy transfer depsipeptide substrates for hepatitis C virus NS3 protease (2007), Anal. Biochem., 368, 156-167.
[Zhou 2008] Zhou, Y.; Bartels, D.J.; Hanzelka, B.L.; Mueh, U.; Wei, Y.; Chu, H.M.; Tigges, A.M.; Brennan, D.L.; Rao, B.G.; Swenson, L.; Kwong, A.D.; Lin, C. Phenotypic characterization of resistant Val36 variants of hepatitis C virus NS3-4A serine protease (2008), Antimicrob. Agents Chemother., 52, 110-120.
[Baeck 2007] Baeck, M.; Johansson, P.O.; Wangsell, F.; Thorstensson, F.; Kvarnstroem, I.; Ayesa, S.; Waehling, H.; Pelcman, M.; Jansson, K.; Lindstroem, S.; Wallberg, H.; Classon, B.; Rydergard, C.; Vrang, L.; Hamelink, E.; Hallberg, A.; Rosenquist, S.; Samuelsson, B. Novel potent macrocyclic inhibitors of the hepatitis C virus NS3 protease: use of cyclopentane and cyclopentene P2-motifs (2007), Bioorg. Med. Chem., 15, 7184-7202.
[Venkatraman 2007] Venkatraman, S.; Njoroge, F.G. Macrocyclic inhibitors of HCV NS3-4A protease: design and structure activity relationship (2007), Curr. Top. Med. Chem., 7, 1290-1301.
[Johnson 2007] Johnson, C.L.; Owen, D.M.; Gale, M. Functional and therapeutic analysis of hepatitis C virus NS3.4A protease control of antiviral immune defense (2007), J. Biol. Chem., 282, 10792-10803.
[Zhou 2007] Zhou, Y.; Mueh, U.; Hanzelka, B.L.; Bartels, D.J.; Wei, Y.; Rao, B.G.; Brennan, D.L.; Tigges, A.M.; Swenson, L.; Kwong, A.D.; Lin, C. Phenotypic and structural analyses of hepatitis C virus NS3 protease Arg155 variants: sensitivity to telaprevir (VX-950) and interferon alpha (2007), J. Biol. Chem., 282, 22619-22628.
[Breiman 2006] Breiman, A.; Vitour, D.; Vilasco, M.; Ottone, C.; Molina, S.; Pichard, L.; Fournier, C.; Delgrange, D.; Charneau, P.; Duverlie, G.; Wychowski, C.; Maurel, P.; Meurs, E.F. A hepatitis C virus (HCV) NS3/4A protease-dependent strategy for the identification and purification of HCV-infected cells (2006), J. Gen. Virol., 87, 3587-3598.
[Cubero 2008] Cubero, M.; Esteban, J.I.; Otero, T.; Sauleda, S.; Bes, M.; Esteban, R.; Guardia, J.; Quer, J. Naturally occurring NS3-protease-inhibitor resistant mutant A156T in the liver of an untreated chronic hepatitis C patient (2008), Virology, 370, 237-245.
[Franco 2008] Franco, S.; Clotet, B.; Martinez, M.A. A wide range of NS3/4A protease catalytic efficiencies in HCV-infected individuals (2008), Virus Res., 131, 260-270.
[Lin 2009] Lin, T.I.; Lenz, O.; Fanning, G.; Verbinnen, T.; Delouvroy, F.; Scholliers, A.; Vermeiren, K.; Rosenquist, A.; Edlund, M.; Samuelsson, B.; Vrang, L.; de Kock, H.; Wigerinck, P.; Raboisson, P.; Simmen, K. In vitro activity and preclinical profile of TMC435350, a potent hepatitis C virus protease inhibitor (2009), Antimicrob. Agents Chemother., 53, 1377-1385.
[Dansako 2009] Dansako, H.; Ikeda, M.; Ariumi, Y.; Wakita, T.; Kato, N. Double-stranded RNA-induced interferon-beta and inflammatory cytokine production modulated by hepatitis C virus serine proteases derived from patients with hepatic diseases (2009), Arch. Virol., 154, 801-810.
[Liverton 2010] Liverton, N.J.; Carroll, S.S.; Dimuzio, J.; Fandozzi, C.; Graham, D.J.; Hazuda, D.; Holloway, M.K.; Ludmerer, S.W.; McCauley, J.A.; McIntyre, C.J.; Olsen, D.B.; Rudd, M.T.; Stahlhut, M.; Vacca, J.P. MK-7009, a potent and selective inhibitor of hepatitis C virus NS3/4A protease (2010), Antimicrob. Agents Chemother., 54, 305-311.
[Salloum 2010] Salloum, S.; Kluge, S.F.; Kim, A.Y.; Roggendorf, M.; Timm, J. The resistance mutation R155K in the NS3/4A protease of hepatitis C virus also lead the virus to escape from HLA-A*68-restricted CD8 T cells (2010), Antiviral Res., 87, 272-275.
[Wang 2010] Wang, L.; Fu, Q.; Dong, Y.; Zhou, Y.; Jia, S.; Du, J.; Zhao, F.; Wang, Y.; Wang, X.; Peng, J.; Yang, S.; Zhan, L. Bioluminescence imaging of Hepatitis C virus NS3/4A serine protease activity in cells and living animals (2010), Antiviral Res., 87, 50-56.
[Peres-da-Silva 2010] Peres-da-Silva, A.; de Almeida, A.J.; Lampe, E. Mutations in hepatitis C virus NS3 protease domain associated with resistance to specific protease inhibitors in antiviral therapy naive patients (2010), Arch. Virol., 155, 807-811.
[Massariol 2010] Massariol, M.J.; Zhao, S.; Marquis, M.; Thibeault, D.; White, P.W. Protease and helicase activities of hepatitis C virus genotype 4, 5, and 6 NS3-NS4A proteins (2010), Biochem. Biophys. Res. Commun., 391, 692-697.
[Thibeault 2009] Thibeault, D.; Massariol, M.J.; Zhao, S.; Welchner, E.; Goudreau, N.; Gingras, R.; Llinas-Brunet, M.; White, P.W. Use of the fused NS4A peptide-NS3 protease domain to study the importance of the helicase domain for protease inhibitor binding to hepatitis C virus NS3-NS4A (2009), Biochemistry, 48, 744-753.
[Martin 2011] Martin, M.M.; Condotta, S.A.; Fenn, J.; Olmstead, A.D.; Jean, F. In-cell selectivity profiling of membrane-anchored and replicase-associated hepatitis C virus NS3-4A protease reveals a common, stringent substrate recognition profile (2011), Biol. Chem., 392, 927-935.
[Liu 2011] Liu, Y.H.; Ramanathan, L.; Malcolm, B.; Njoroge, G.; Chan, T.Y.; Pramanik, B.N. Screening and rank ordering of reversible mechanism-based inhibitors of hepatitis C virus NS3 protease using electrospray ionization mass spectrometry (2011), J. Mass Spectrom., 46, 764-771.
[Geitmann 2011] Geitmann, M.; Dahl, G.; Danielson, U.H. Mechanistic and kinetic characterization of hepatitis C virus NS3 protein interactions with NS4A and protease inhibitors (2011), J. Mol. Recognit., 24, 60-70.
[Romano 2011] Romano, K.P.; Laine, J.M.; Deveau, L.M.; Cao, H.; Massi, F.; Schiffer, C.A. Molecular mechanisms of viral and host cell substrate recognition by hepatitis C virus NS3/4A protease (2011), J. Virol., 85, 6106-6116.
[Jiang 2013] Jiang, M.; Mani, N.; Lin, C.; Ardzinski, A.; Nelson, M.; Reagan, D.; Bartels, D.; Zhou, Y.; Nicolas, O.; Rao, B.G.; Mueh, U.; Hanzelka, B.; Tigges, A.; Rijnbrand, R.; Kieffer, T.L. In vitro phenotypic characterization of hepatitis C virus NS3 protease variants observed in clinical studies of telaprevir (2013), Antimicrob. Agents Chemother., 57, 6236-6245.
[Parsy 2014] Parsy, C.; Alexandre, F.R.; Brandt, G.; Caillet, C.; Cappelle, S.; Chaves, D.; Convard, T.; Derock, M.; Gloux, D.; Griffon, Y.; Lallos, L.; Leroy, F.; Liuzzi, M.; Loi, A.G.; Moulat, L.; Musiu, C.; Rahali, H.; Roques, V.; Seifer, M.; Standring, D.; Surleraux, D. Structure-based design of a novel series of azetidine inhibitors of the hepatitis C virus NS3/4A serine protease (2014), Bioorg. Med. Chem. Lett., 24, 4444-4449.
[Rimmert 2014] Rimmert, B.; Sabet, S.; Ackad, E.; Yousef, M.S. A 3D structural model and dynamics of hepatitis C virus NS3/4A protease (genotype 4a, strain ED43) suggest conformational instability of the catalytic triad: implications in catalysis and drug resistivity (2014), J. Biomol. Struct. Dyn., 32, 950-958.
[Meeprasert 2014] Meeprasert, A.; Hannongbua, S.; Rungrotmongkol, T. Key binding and susceptibility of NS3/4A serine protease inhibitors against hepatitis C virus (2014), J. Chem. Inf. Model., 54, 1208-1217.
[LaPlante 2014] LaPlante, S.R.; Nar, H.; Lemke, C.T.; Jakalian, A.; Aubry, N.; Kawai, S.H. Ligand bioactive conformation plays a critical role in the design of drugs that target the hepatitis C virus NS3 protease (2014), J. Med. Chem., 57, 1777-1789.
[Abian 2013] Abian, O.; Vega, S.; Sancho, J.; Velazquez-Campoy, A. Allosteric inhibitors of the NS3 protease from the hepatitis C virus (2013), PLoS ONE, 8, e69773.
[Khanizadeh 2016] Khanizadeh, S.; Ravanshad, M.; Hosseini, S.; Davoodian, P.; Zadeh, A.; Sabahi, F.; Sarvari, J.; Khanlari, Z.; Hasani-Azad, M. The possible role of NS3 protease activity of hepatitis C virus on fibrogenesis and miR-122 expression in hepatic stellate cells (2016), Acta Virol., 60, 242-248 .
[Naeem 2017] Naeem, A.; Waheed, Y. Sequence analysis of hepatitis C virus nonstructural protein 3-4A serine protease and prediction of conserved B and T cell epitopes (2017), Biomed. Rep., 7, 563-566 .
[Belfrage 2016] Belfrage, A.K.; Abdurakhmanov, E.; Kerblom, E.; Brandt, P.; Oshalim, A.; Gising, J.; Skogh, A.; Neyts, J.; Danielson, U.H.; Sandstroem, A. Discovery of pyrazinone based compounds that potently inhibit the drug-resistant enzyme variant R155K of the hepatitis C virus NS3 protease (2016), Bioorg. Med. Chem., 24, 2603-2620 .
[Wei 2018] Wei, Y.; Yang, J.; Kishore Sakharkar, M.; Wang, X.; Liu, Q.; Du, J.; Zhang, J.J. Evaluating the inhibitory effect of eight compounds from Daphne papyracea against the NS3/4A protease of hepatitis C virus (2018), Nat. Prod. Res., 0, 1-4 .
[Dietz 2015] Dietz, J.; Lutz, T.; Knecht, G.; Gute, P.; Berkowski, C.; Lange, C.M.; Khaykin, P.; Stephan, C.; Brodt, H.R.; Herrmann, E.; Zeuzem, S.; Sarrazin, C. Evolution and function of the HCV NS3 protease in patients with acute hepatitis C and HIV coinfection (2015), Virology, 485, 213-222 .